MNXR201210: reaction in the MetaNetX namespace

Reaction: kynurenate (MNXM1113) + L-methionine (MNXM738804) + H2O (WATER) = 4-methylsulfanyl-2-oxobutanoate (MNXM276) + L-kynurenine (MNXM733142)
Mass and charge balanced.

The same reaction in each source database:
- Rhea 69096: 4-methylsulfanyl-2-oxobutanoate + L-kynurenine = kynurenate + L-methionine + H2O
